A human signalling or metabolic network element (an asterisk marks a variant)

Definition:
CXCL12 -> CXCR4 -> GNB/G -> RAC -> PAK1 -> LIMK1 -> CFL

Steps:
1. CXCL12 activates CXCR4.
2. CXCR4 activates GNB/G (GNB1, GNB2, GNB3, GNB4, GNB5, GNG2, GNG3, GNG4, GNG5, GNG7, GNG8, GNG10, GNG11, GNG12, GNG13, GNGT1, GNGT2).
3. GNB/G activates RAC (RAC1, RAC2, RAC3).
4. RAC activates PAK1.
5. PAK1 activates LIMK1.
6. LIMK1 acts upstream of CFL (CFL1, CFL2).

Genes:
CXCL12; C-X-C motif chemokine ligand 12 (GeneID 6387)
CXCR4; C-X-C motif chemokine receptor 4 (GeneID 7852)
GNB1; G protein subunit beta 1 (GeneID 2782)
GNB2; G protein subunit beta 2 (GeneID 2783)
GNB3; G protein subunit beta 3 (GeneID 2784)
GNB4; G protein subunit beta 4 (GeneID 59345)
GNB5; G protein subunit beta 5 (GeneID 10681)
GNG2; G protein subunit gamma 2 (GeneID 54331)
GNG3; G protein subunit gamma 3 (GeneID 2785)
GNG4; G protein subunit gamma 4 (GeneID 2786)
GNG5; G protein subunit gamma 5 (GeneID 2787)
GNG7; G protein subunit gamma 7 (GeneID 2788)
GNG8; G protein subunit gamma 8 (GeneID 94235)
GNG10; G protein subunit gamma 10 (GeneID 2790)
GNG11; G protein subunit gamma 11 (GeneID 2791)
GNG12; G protein subunit gamma 12 (GeneID 55970)
GNG13; G protein subunit gamma 13 (GeneID 51764)
GNGT1; G protein subunit gamma transducin 1 (GeneID 2792)
GNGT2; G protein subunit gamma transducin 2 (GeneID 2793)
RAC1; Rac family small GTPase 1 (GeneID 5879)
RAC2; Rac family small GTPase 2 (GeneID 5880)
RAC3; Rac family small GTPase 3 (GeneID 5881)
PAK1; p21 (RAC1) activated kinase 1 (GeneID 5058)
LIMK1; LIM domain kinase 1 (GeneID 3984)
CFL1; cofilin 1 (GeneID 1072)
CFL2; cofilin 2 (GeneID 1073)

This network is CXCR4-GNB/G-RAC signaling pathway.
KEGG network element N00433, Homo sapiens
Type: Reference

Network maps:
Human immunodeficiency virus 1 (HIV-1) (nt06161)

Pathways:
Chemokine signaling pathway (hsa04062)

References:
Wu Y and Yoder A. Chemokine coreceptor signaling in HIV-1 infection and pathogenesis. PLoS Pathog 5:e1000520 (2009) PMID:20041213
Nishita M et al. Stromal cell-derived factor 1alpha activates LIM kinase 1 and induces cofilin phosphorylation for T-cell chemotaxis. Mol Cell Biol 22:774-83 (2002) PMID:11784854
